ZSCAN2: innate immunity interactions
Curated in InnateDB. Organism: Homo sapiens.

ZSCAN2 interacts with PRDM1 (physical association; ZSCAN2 dna). chromatin immunoprecipitation assay, B cell, plasmacytoma cell line, PMID 20421211